Caption: NAFLD development is caused by an imbalance in the intrahepatocellular fatty acid (FA) metabolism. Hepatic TG accumulation is promoted when the FA input is greater than the FA output in the liver. The greater part of FA taken up by liver is mainly derived from the lipolysis of subcutaneous adipose tissue TG. Another major source of FA in the liver is derived from de novo lipogenesis that converts excess glucose into FAs. On the other hand, the consumption of FA is possible through the signaling pathway involved in lipolysis, β-oxidation, and TG secretion (→: signaling pathways related with TG accumulation by FA, →: signaling pathways related with the consumption of FA).
Paper: Metabolic Spectrum of Liver Failure in Type 2 Diabetes and Obesity: From NAFLD to NASH to HCC. Hyunmi Kim, et al. Int J Mol Sci. 2021 May;22(9):4495. PMC8123490, F2
Pathway figure: Metabolic Spectrum of Liver Failure in Type 2 Diabetes and Obesity: From NAFLD to NASH to HCC
